Text mining of the figure suggests these Homo sapiens genes: MAVS, TRAF2, XIAP, TRAF6, TBK1, TRAF3, BAX, IRF3, HDAC6

Caption: RIG-I signaling pathways activated by cytoplasmic dsRNA. Cytoplasmic dsRNA, recognized by RIG-I initiates 2 branches of MAVS-dependent signaling, transcriptional activation of genes and an apoptotic response, RIPA, that is temporally regulated. RIG-I, retinoic acid-inducible gene I; RIPA, RIG-I-induced IRF-3-mediated pathway of apoptosis.
Paper: dsRNA-Activation of TLR3 and RLR Signaling: Gene Induction-Dependent and Independent Effects. Saurabh Chattopadhyay, et al. J Interferon Cytokine Res. 2014 Jun 1;34(6):427-436. PMC4046345, FIG. 2.
Pathway figure: dsRNA-Activation of TLR3 and RLR Signaling: Gene Induction-Dependent and Independent Effects
